Caption: Potential mechanism of AuNP-induced toxicity. (i) Necrosis: direct physical damage to the cellular membrane, (ii) apoptosis: oxidative stress-triggered intrinsic mitochondrial-mediated pathway, (iii) inhibition of cell motility: interference of actin filament formation and stimulation of lamin A/C overexpression inducing increased nuclear stiffness, (iv) ROS generation: indirectly induced by AuNPs mainly through lysosomal membrane permeabilization, mitochondrial depolarization, and interaction with redox-active enzymes, (v) genotoxicity: primary damage induced by AuNPs including direct interaction with DNA leading to inhibition of DNA replication and indirect DNA cleavage and mutation via oxidative stress, and (vi) inflammation: induction of inflammatory response due to direct and indirect inflammasome activation by AuNPs
Paper: Systematic and mechanistic analysis of AuNP-induced nanotoxicity for risk assessment of nanomedicine. Euiyeon Lee, et al. Nano Converg. 2022 Dec;9:27. PMC9184696, F6
Pathway figure: Systematic and mechanistic analysis of AuNP-induced nanotoxicity for risk assessment of nanomedicine
